Candidate Homo sapiens genes, from OCR of the figure and alias matching: HDAC4, HDAC6, HDAC1, HDAC3, HDAC9, HDAC2, HDAC8, HDAC5, HDAC7, HDAC10, SIRT1, SIRT2, SIRT3, SIRT4, SIRT5, SIRT6, SIRT7, HDAC11, TP53, TP63, TP73, BCL2, CDKN1A, TCEAL1, NSG1, H3P16, CDK2

Caption: SS activates acetylation of p53 through inhibition of HDAC expression, thereby inducing apoptosis and cycle arrest. Single arrow represents promotion, no arrow represents inhibition.
Paper: Anti-Colorectal Cancer Activity of Solasonin from Solanum nigrum L. via Histone Deacetylases-Mediated p53 Acetylation Pathway. Xintian Lan, et al. Molecules. 2023 Sep;28(18):6649. PMC10534604, F9
Pathway figure: Anti-Colorectal Cancer Activity of Solasonin from Solanum nigrum L. via Histone Deacetylases-Mediated p53 Acetylation Pathway
